Tetrahydrofolate interconversion in Nitrosococcus oceani (strain ATCC 19707 / BCRC 17464 / JCM 30415 / NCIMB 11848 / C-107)

Class: One-carbon metabolism

Member: Bifunctional protein FolD, gene folD (Noc_2248), UniProt Q3J8Z0, EC 1.5.1.5, 3.5.4.9
  (6R)-5,10-methylene-5,6,7,8-tetrahydrofolate + NADP(+) = (6R)-5,10-methenyltetrahydrofolate + NADPH [RHEA:22812]
  (6R)-5,10-methenyltetrahydrofolate + H2O = (6R)-10-formyltetrahydrofolate + H(+) [RHEA:23700]
  Evidence for the pathway: by sequence model
Member: Serine hydroxymethyltransferase, gene glyA (Noc_2027), UniProt Q3J9K8, EC 2.1.2.1
  (6R)-5,10-methylene-5,6,7,8-tetrahydrofolate + glycine + H2O = (6S)-5,6,7,8-tetrahydrofolate + L-serine [RHEA:15481]
  Cofactors: pyridoxal 5'-phosphate
  Location: Cytoplasm
  Evidence for the pathway: by sequence model
